# (Gal)2 (GlcNAc)5 (LFuc)1 (Man)3 (Neu5Ac)2 (Asn)1
KEGG glycan G11906

[Properties]
* Mass: 2555.3 (Asn)
* Composition: (Gal)2 (GlcNAc)5 (LFuc)1 (Man)3 (Neu5Ac)2 (Asn)1

[Cross-references]
* CCSD
* GlyTouCan: G17473NR
* JCGGDB: JCGG-STR008546
